Compound: Cyanidin 3-O-beta-D-glucoside 5-O-(6-coumaroyl-beta-D-glucoside)
KEGG compound C16350

## Properties
  Formula: C36H37O18
  Exact mass: 757.198
  Mol weight: 757.6682

## Reactions
  Cyanidin 3,5-O-diglucoside + p-Coumaroyl-CoA <=> Cyanidin 3-O-beta-D-glucoside 5-O-(6-coumaroyl-beta-D-glucoside) + CoA (R07882, EC 2.3.1.153)

## Pathways
  Anthocyanin biosynthesis (map00942)

## Classification
  Lipids > PK  Polyketides > PK12 Flavonoids > PK1201 Anthocyanidins
  Phytochemical compounds > Flavonoids > Flavonoids > Anthocyanidins and anthocyanins
  Glycosides > O-glycosides > Anthocyanin glycosides > Glycosylated cyanidin

## Cross-references
  PubChem: 47205658
  ChEBI: 80467
  LIPIDMAPS: LMPK12010158
  KNApSAcK: C00006820
  NIKKAJI: J2.802.293J
